Organism: Mus musculus
Source: UbiBrowser, known E3 ligase substrates

Substrates (1):
- Rigi (RNA sensor RIG-I): PMID 22199232

E3 family: RING
E3 ubiquitin ligase: Rnf135 (ring finger protein 135)
